Source: MetaCyc pathway diagram

Processes:
1. O2 + linoleate => (9S)-HPODE
   catalysed by: Os03g49260; 9S-lipoxygenase; 13S/9S lipoxygenase
2. (9S)-HPODE => 9-oxo-nonanoate + (3Z)-3-nonenal
   catalysed by: 9/13-hydroperoxide lyase
3. α-linolenate + O2 => 9(S)-HPOTE
   catalysed by: 9S-lipoxygenase; Os03g49260; 13S/9S lipoxygenase
4. 9(S)-HPOTE => 9-oxo-nonanoate + (3Z,6Z)-nonadienal
   catalysed by: 9/13-hydroperoxide lyase

Pathway name: 9-lipoxygenase and 9-hydroperoxide lyase pathway

Identifier: PWY-5408
